Pathway: L-arginine biosynthesis
Organism: Clostridium perfringens (strain 13 / Type A)

Class: Amino-acid biosynthesis

Regulator: Arginine repressor, gene argR2 (CPE1816), UniProt P58685
  Location: Cytoplasm
  Function: Regulates arginine biosynthesis genes.

Sub-pathway: carbamoyl phosphate from bicarbonate
Step 1 of 1: Carbamoyl phosphate synthase small chain, gene carA (CPE2573), UniProt Q8XHB2, EC 6.3.5.5
  hydrogencarbonate + L-glutamine + 2 ATP + H2O = carbamoyl phosphate + L-glutamate + 2 ADP + phosphate + 2 H(+) [RHEA:18633]
  L-glutamine + H2O = L-glutamate + NH4(+) [RHEA:15889]
  Function: Small subunit of the glutamine-dependent carbamoyl phosphate synthetase (CPSase). CPSase catalyzes the formation of carbamoyl phosphate from the ammonia moiety of glutamine, carbonate, and phosphate donated by ATP, constituting the first step of 2 biosynthetic pathways, one leading to arginine and/or urea and the other to pyrimidine nucleotides. The small subunit (glutamine amidotransferase) binds and cleaves glutamine to supply the large subunit with the substrate ammonia.
  Evidence for the pathway: by sequence model
Step 1 of 1: Carbamoyl phosphate synthase large chain, gene carB (CPE2572), UniProt Q8XHB3, EC 6.3.4.16, 6.3.5.5
  hydrogencarbonate + L-glutamine + 2 ATP + H2O = carbamoyl phosphate + L-glutamate + 2 ADP + phosphate + 2 H(+) [RHEA:18633]
  hydrogencarbonate + NH4(+) + 2 ATP = carbamoyl phosphate + 2 ADP + phosphate + 2 H(+) [RHEA:18029]
  Cofactors: Mg(2+), Mn(2+)
  Evidence for the pathway: by sequence model

Sub-pathway: L-arginine from L-ornithine and carbamoyl phosphate
Step 2 of 3: Argininosuccinate synthase, gene argG (CPE0691), UniProt Q8XMJ7, EC 6.3.4.5
  L-citrulline + L-aspartate + ATP = 2-(N(omega)-L-arginino)succinate + AMP + diphosphate + H(+) [RHEA:10932]
  Location: Cytoplasm
  Evidence for the pathway: by sequence model
Step 3 of 3: Argininosuccinate lyase, gene argH (CPE0690), UniProt Q8XMJ8, EC 4.3.2.1
  2-(N(omega)-L-arginino)succinate = fumarate + L-arginine [RHEA:24020]
  Location: Cytoplasm
  Evidence for the pathway: by sequence model
